SB 269970
Rattus norvegicus, Comparative Toxicogenomics Database, MeSH C404922

Interactions in context:
- SB 269970 inhibits the reaction [4-(2-methylthiophenyl)-N-(1,2,3,4-tetrahydronaphthalen-1-yl)-1-piperazinehexanamide inhibits the reaction [Dietary Fats promotes the reaction [Isoproterenol results in increased expression of HTR7 mRNA]]] (PMID 32329363)
- SB 269970 inhibits the reaction [4-(2-methylthiophenyl)-N-(1,2,3,4-tetrahydronaphthalen-1-yl)-1-piperazinehexanamide inhibits the reaction [Isoproterenol promotes the reaction [Dietary Fats results in increased expression of HTR7 mRNA]]] (PMID 32329363)
- SB 269970 promotes the reaction [Dietary Fats promotes the reaction [Isoproterenol results in increased expression of HTR7 mRNA]] (PMID 32329363)
- SB 269970 promotes the reaction [Isoproterenol promotes the reaction [Dietary Fats results in increased expression of HTR7 mRNA]] (PMID 32329363)
- SB 269970 inhibits the reaction [4-(2-methylthiophenyl)-N-(1,2,3,4-tetrahydronaphthalen-1-yl)-1-piperazinehexanamide inhibits the reaction [Dietary Fats promotes the reaction [Isoproterenol results in increased expression of IL6 mRNA]]] (PMID 32329363)
- SB 269970 inhibits the reaction [4-(2-methylthiophenyl)-N-(1,2,3,4-tetrahydronaphthalen-1-yl)-1-piperazinehexanamide inhibits the reaction [Isoproterenol promotes the reaction [Dietary Fats results in increased expression of IL6 mRNA]]] (PMID 32329363)
- SB 269970 inhibits the reaction [Dietary Fats promotes the reaction [Isoproterenol results in increased expression of IL6 mRNA]] (PMID 32329363)
- SB 269970 inhibits the reaction [Isoproterenol promotes the reaction [Dietary Fats results in increased expression of IL6 mRNA]] (PMID 32329363)
- SB 269970 inhibits the reaction [4-(2-methylthiophenyl)-N-(1,2,3,4-tetrahydronaphthalen-1-yl)-1-piperazinehexanamide inhibits the reaction [Dietary Fats promotes the reaction [Isoproterenol results in increased expression of TGFB1 mRNA]]] (PMID 32329363)
- SB 269970 inhibits the reaction [4-(2-methylthiophenyl)-N-(1,2,3,4-tetrahydronaphthalen-1-yl)-1-piperazinehexanamide inhibits the reaction [Isoproterenol promotes the reaction [Dietary Fats results in increased expression of TGFB1 mRNA]]] (PMID 32329363)
- SB 269970 inhibits the reaction [Dietary Fats promotes the reaction [Isoproterenol results in increased expression of TGFB1 mRNA]] (PMID 32329363)
- SB 269970 inhibits the reaction [Isoproterenol promotes the reaction [Dietary Fats results in increased expression of TGFB1 mRNA]] (PMID 32329363)
- 4-(2-methylthiophenyl)-N-(1,2,3,4-tetrahydronaphthalen-1-yl)-1-piperazinehexanamide affects the reaction [SB 269970 affects the reaction [Dietary Fats promotes the reaction [Isoproterenol results in increased expression of TNF mRNA]]] (PMID 32329363)
- 4-(2-methylthiophenyl)-N-(1,2,3,4-tetrahydronaphthalen-1-yl)-1-piperazinehexanamide affects the reaction [SB 269970 affects the reaction [Isoproterenol promotes the reaction [Dietary Fats results in increased expression of TNF mRNA]]] (PMID 32329363)
- SB 269970 affects the reaction [Dietary Fats promotes the reaction [Isoproterenol results in increased expression of TNF mRNA]] (PMID 32329363)
- SB 269970 affects the reaction [Isoproterenol promotes the reaction [Dietary Fats results in increased expression of TNF mRNA]] (PMID 32329363)

Effects on cell and tissue processes:
- SB 269970 affects the reaction [Dietary Fats promotes the reaction [Isoproterenol results in increased calcium-dependent ATPase activity]], in Heart (PMID 32329363)
- SB 269970 affects the reaction [Isoproterenol promotes the reaction [Dietary Fats results in increased calcium-dependent ATPase activity]], in Heart (PMID 32329363)
- [SB 269970 co-treated with 4-(2-methylthiophenyl)-N-(1,2,3,4-tetrahydronaphthalen-1-yl)-1-piperazinehexanamide] inhibits the reaction [Isoproterenol results in decreased cellular metabolic process], in Myocytes, Cardiac, Cell Line (PMID 32329363)
- SB 269970 inhibits the reaction [Isoproterenol results in decreased cellular metabolic process], in Myocytes, Cardiac, Cell Line (PMID 32329363)
- SB 269970 inhibits the reaction [4-(2-methylthiophenyl)-N-(1,2,3,4-tetrahydronaphthalen-1-yl)-1-piperazinehexanamide inhibits the reaction [Dietary Fats promotes the reaction [[Isoproterenol affects cholesterol metabolic process] which results in increased abundance of Cholesterol]]], in Serum (PMID 32329363)
- SB 269970 inhibits the reaction [4-(2-methylthiophenyl)-N-(1,2,3,4-tetrahydronaphthalen-1-yl)-1-piperazinehexanamide inhibits the reaction [Dietary Fats promotes the reaction [[Isoproterenol affects cholesterol metabolic process] which results in increased abundance of Cholesterol, LDL]]], in Serum (PMID 32329363)
- SB 269970 inhibits the reaction [4-(2-methylthiophenyl)-N-(1,2,3,4-tetrahydronaphthalen-1-yl)-1-piperazinehexanamide inhibits the reaction [Isoproterenol promotes the reaction [[Dietary Fats affects cholesterol metabolic process] which results in increased abundance of Cholesterol, LDL]]], in Serum (PMID 32329363)
- SB 269970 inhibits the reaction [Dietary Fats promotes the reaction [[Isoproterenol affects cholesterol metabolic process] which results in increased abundance of Cholesterol]], in Serum (PMID 32329363)
- SB 269970 inhibits the reaction [Dietary Fats promotes the reaction [[Isoproterenol affects cholesterol metabolic process] which results in increased abundance of Cholesterol, LDL]], in Serum (PMID 32329363)
- SB 269970 inhibits the reaction [Isoproterenol promotes the reaction [[Dietary Fats affects cholesterol metabolic process] which results in increased abundance of Cholesterol, LDL]], in Serum (PMID 32329363)
- SB 269970 inhibits the reaction [4-(2-methylthiophenyl)-N-(1,2,3,4-tetrahydronaphthalen-1-yl)-1-piperazinehexanamide inhibits the reaction [Dietary Fats promotes the reaction [Isoproterenol results in increased creatine kinase activity]]], in Serum (PMID 32329363)
- SB 269970 inhibits the reaction [4-(2-methylthiophenyl)-N-(1,2,3,4-tetrahydronaphthalen-1-yl)-1-piperazinehexanamide inhibits the reaction [Isoproterenol promotes the reaction [Dietary Fats results in increased creatine kinase activity]]], in Serum (PMID 32329363)
- SB 269970 promotes the reaction [Dietary Fats promotes the reaction [Isoproterenol results in increased creatine kinase activity]], in Serum (PMID 32329363)
- SB 269970 promotes the reaction [Isoproterenol promotes the reaction [Dietary Fats results in increased creatine kinase activity]], in Serum (PMID 32329363)
- SB 269970 affects the reaction [Dietary Fats promotes the reaction [[Isoproterenol affects glucose metabolic process] which results in increased abundance of Glucose]], in Serum (PMID 32329363)
- [SB 269970 co-treated with 4-(2-methylthiophenyl)-N-(1,2,3,4-tetrahydronaphthalen-1-yl)-1-piperazinehexanamide] inhibits the reaction [Dietary Fats promotes the reaction [[Isoproterenol affects glucose metabolic process] which results in increased abundance of Glucose]], in Serum (PMID 32329363)
- SB 269970 inhibits the reaction [4-(2-methylthiophenyl)-N-(1,2,3,4-tetrahydronaphthalen-1-yl)-1-piperazinehexanamide inhibits the reaction [Dietary Fats promotes the reaction [Isoproterenol results in increased L-aspartate:2-oxoglutarate aminotransferase activity]]], in Serum (PMID 32329363)
- SB 269970 inhibits the reaction [4-(2-methylthiophenyl)-N-(1,2,3,4-tetrahydronaphthalen-1-yl)-1-piperazinehexanamide inhibits the reaction [Isoproterenol promotes the reaction [Dietary Fats results in increased L-aspartate:2-oxoglutarate aminotransferase activity]]], in Serum (PMID 32329363)
- SB 269970 affects the reaction [4-(2-methylthiophenyl)-N-(1,2,3,4-tetrahydronaphthalen-1-yl)-1-piperazinehexanamide inhibits the reaction [[Dietary Fats co-treated with Isoproterenol] results in decreased P-type sodium:potassium-exchanging transporter activity]], in Heart (PMID 32329363)
- SB 269970 promotes the reaction [[[Dietary Fats co-treated with Isoproterenol] affects triglyceride metabolic process] which results in increased abundance of Triglycerides], in Serum (PMID 32329363)
